Candidate Homo sapiens genes, from OCR of the figure and alias matching: MST1, LATS1, YAP1, AN, LRP5, CTNNB1, SMAD3, NANOG, IGF2, IGF1R, IGF2R

Caption: Signaling pathways involved in YAP1-related LCSCs. Several signaling pathways listed above have been found to be involved in the promotion of YAP1-induced LCSCs. Among them, the Notch pathway and IGF pathway are affected by YAP1 in turn by positive feedback loops. The interactions between these pathways also play roles in YAP1-induced LCSCs, and the Wnt pathway suppresses the YAP1-Notch positive feedback loop and upstream components in the Hippo cascade
Paper: The role of YAP1 in liver cancer stem cells: proven and potential mechanisms. Haofeng Wu, et al. Biomark Res. 2022;10:42. PMC9171972, F2
Pathway figure: YAP1 in liver cancer stem cells: proven and potential mechanisms
